Procarcinogenic Effects of Cyclosporine A are Mediated through the Activation of TAK1/TAB1 Signaling Pathway
Procarcinogenic Effects of Cyclosporine A are Mediated through the Activation of TAK1/TAB1 Signaling Pathway. Jianmin Xu, et al. Biochem Biophys Res Commun. ;408(3):363-368. PMC3095674, F4

Summary of the cascades of events triggered by CsA. .CsA enhances TAK1 by activating TGFβ-dependent signaling . CsA also augments the expression of upstream kinases ZMP and AMPK in addition to IRAK. The enhancement in the expression/activity of these signaling proteins contributes to MAP kinase and NFkB activation, which together triggers proliferation, reduced apoptosis and enhanced angiogenesis.

Possible Homo sapiens genes, matched automatically to the figure's text: TAB1, TRAF6, ECSIT, SST, BCL2
